One subsystem of iZ_1308, a genome-scale metabolic model of Escherichia coli O157:H7 str. EDL933: 5 reactions and 2 genes.

1. Aminoimidazole riboside facilitated transport periplasm
   Aminoimidazole-riboside [periplasm] <-> Aminoimidazole-riboside [cytosol]

2. Tartrate facilitated transport periplasm
   L-tartrate [periplasm] <-> L-tartrate [cytosol]

3. L cystine uptake via ABC system periplasm, EC 3.6.3.21
   ATP [cytosol] + L Cystine [periplasm] + H2O [cytosol] -> ADP [cytosol] + L Cystine [cytosol] + H+ [cytosol] + Phosphate [cytosol]

4. Oxaloacetate transport via proton symport 2 H  periplasm
   2 H+ [periplasm] + Oxaloacetate [periplasm] -> 2 H+ [cytosol] + Oxaloacetate [cytosol]
   Genes: dctA

5. 4 hydroxyphenylacetate transport in via proton symport periplasm
   4-Hydroxyphenylacetate [periplasm] + H+ [periplasm] -> 4-Hydroxyphenylacetate [cytosol] + H+ [cytosol]
   Genes: Z3504

Subsystem: Transport Inner Membrane